Possible Homo sapiens genes, matched automatically to the figure's text: VEGFC, VEGFB, CXCL8, VEGFD, CXCL1, VEGFA, PGF, PKD1, HNF1B

Caption: Schematic diagram showing miR-200s control cyst formation and angiogenesis. Dashed lines indicate the same pathway. HNF-1β: hepatocyte nuclear factors 1β, PKD1: polycystin I, VEGF: vascular-endothelial-growth factor, IL8: interleukin 8, CXCL1: chemokine (C-X-C motif) ligand 1.
Paper: The Functions of MicroRNA-200 Family in Ovarian Cancer: Beyond Epithelial-Mesenchymal Transition. Pui-Wah Choi, et al. Int J Mol Sci. 2017 Jun;18(6):1207. PMC5486030, Figure 2
Pathway figure: Schematic diagram showing miR-200s control cyst formation and angiogenesis
